Organism: Escherichia coli O6:K15:H31 (strain 536 / UPEC)

Sub-pathway: 4-aminobutanal from putrescine (transaminase route)
Step 1 of 1: Putrescine aminotransferase, gene patA (ECP_3163), UniProt Q0TD34, EC 2.6.1.82, 2.6.1.29
  an alkane-alpha,omega-diamine + 2-oxoglutarate => an omega-aminoaldehyde + L-glutamate [RHEA:18217]
  putrescine + 2-oxoglutarate => 1-pyrroline + L-glutamate + H2O [RHEA:12268]
  cadaverine + 2-oxoglutarate => 5-aminopentanal + L-glutamate [RHEA:61624]
  Cofactors: pyridoxal 5'-phosphate
  Function: Catalyzes the aminotransferase reaction from putrescine to 2-oxoglutarate, leading to glutamate and 4-aminobutanal, which spontaneously cyclizes to form 1-pyrroline. This is the first step in one of two pathways for putrescine degradation, where putrescine is converted into 4-aminobutanoate (gamma-aminobutyrate or GABA) via 4-aminobutanal. Also functions as a cadaverine transaminase in a a L-lysine degradation pathway to succinate that proceeds via cadaverine, glutarate and L-2-hydroxyglutarate.
  Evidence for the pathway: by sequence model

Sub-pathway: 4-aminobutanoate from 4-aminobutanal
Step 1 of 1: Gamma-aminobutyraldehyde dehydrogenase, gene patD (ECP_1446), UniProt Q0THX6, EC 1.2.1.19, 1.2.1.-
  4-aminobutanal + NAD(+) + H2O => 4-aminobutanoate + NADH + 2 H(+) [RHEA:19105]
  5-aminopentanal + NAD(+) + H2O => 5-aminopentanoate + NADH + 2 H(+) [RHEA:61632]
  Function: Catalyzes the oxidation 4-aminobutanal (gamma-aminobutyraldehyde) to 4-aminobutanoate (gamma-aminobutyrate or GABA). This is the second step in one of two pathways for putrescine degradation, where putrescine is converted into 4-aminobutanoate via 4-aminobutanal. Also functions as a 5-aminopentanal dehydrogenase in a a L-lysine degradation pathway to succinate that proceeds via cadaverine, glutarate and L-2-hydroxyglutarate.
  Evidence for the pathway: by sequence model

Pathway: putrescine degradation (amine and polyamine degradation) in Escherichia coli O6:K15:H31 (strain 536 / UPEC).
